L-asparagine hydro-lyase (3-cyanoalanine-forming)
KEGG reaction R01267

## Equation
L-Asparagine <=> 3-Cyano-L-alanine + H2O

## Compounds
- H2O (C00001, H2O)
- L-Asparagine (C00152, C4H8N2O3)
- 3-Cyano-L-alanine (C02512, C4H6N2O2)

## Substrate-product pairs
- L-Asparagine / 3-Cyano-L-alanine (RC00483)

## Pathways
- Cyanoamino acid metabolism (map00460)
- Metabolic pathways (map01100)
- Biosynthesis of secondary metabolites (map01110)

## Enzymes
- cyanoalanine nitrilase (EC 3.5.5.4)
- 3-cyanoalanine hydratase (EC 4.2.1.65)

## Orthologs
- beta-cyano-L-alanine hydratase/nitrilase (NIT4, K13035): Arabidopsis NIT4

## Cross-references
- RHEA: 15388
